Redox MitochondrialAntioxidantSystem in an unnamed organism
Subsystem of plata_orig_xml (BioModels MODEL2408040005), a genome-scale metabolic model of an unnamed organism. It holds 8 reactions and 3 genes.

- H + Nicotinamide adenine dinucleotide phosphate reduced + Oxidized_thioredoxin => NADP+ + Reduced_thioredoxin in the cytoplasm. thioredoxin-disulfide reductase (EC 1.8.1.9), encoded by PFI1170c.
- 2 H + 2 o2s => Hydrogen_peroxide + O2 in the mitochondria. SPODM_mt (EC 1.15.1.1), encoded by PFF1130c.
- Oxidized_glutathione + H + Nicotinamide adenine dinucleotide phosphate reduced <=> 2 Reduced_glutathione + NADP+ in the cytoplasm. Glutathione oxidoreductase (EC 1.8.1.7), encoded by PF14_0192.
- H + Nicotinamide adenine dinucleotide phosphate reduced + gthox <=> NADP+ + 2 gthrd in the apicoplast. GTHOr[ap] (EC 1.8.1.7), encoded by PF14_0192.
Boundary reactions, cytoplasm, both ways: ROOH; ROH; proteinSHSH.
Boundary reactions, mitochondria, both ways: proteinSHSH.

Genes: PFI1170c, PFF1130c, PF14_0192